EC 1.1.3.16: ecdysone oxidase (BRENDA)
Reaction: ecdysone + O2 = 3-Dehydroecdysone + H2O2
Class: Oxidoreductases > Acting on the CH-OH group of donors > With oxygen as acceptor
Synonyms: beta-ecdysone oxidase, DmEO, ecdysone oxidase, EO, EO2, oxidase, ecdysone
MetaCyc pathways: ecdysteroid metabolism (arthropods)

Protein in Calliphora vicina: blue blowfly [Koolman 1985]; studied in [Koolman 1978a, Koolman 1978b, Koolman 1975]
Natural substrates and products in Calliphora vicina: 20-hydroxyecdysone + O2 -> 3-dehydro-20-hydroxyecdysone + H2O2 (probably part of the catabolic system that inactivates the molting hormones) [Koolman 1985]; ecdysone + O2 -> 3-dehydroecdysone + H2O2 (probably part of the catabolic system that inactivates the molting hormones) [Koolman 1985]
Substrates and products in Calliphora vicina: 2-deoxy-20-hydroxyecdysone + O2 -> 3-dehydro-2-deoxy-20-hydroxyecdysone + H2O2 [Koolman 1985, Koolman 1978b]; 2-deoxyecdysone + O2 -> 3-dehydro-2-deoxyecdysone + H2O2 [Koolman 1985, Koolman 1978b]; 5,20-dihydroxyecdysone + O2 -> 3-dehydro-5,20-dihydroxyecdysone + H2O2 [Koolman 1985, Koolman 1978b]; cyasterone + O2 -> 3-dehydrocyasterone + H2O2 [Koolman 1985, Koolman 1978b]; ecdysone + O2 => 3-dehydroecdysone + H2O2 (artificial electron acceptors in vitro in ascending order: ferricyanide, methylene blue, 2,6-dichloroindophenol, 5-methazine methyl sulfate; product: i.e. 2beta,14alpha,22,25-tetrahydroxy-5beta-cholest-7-en-3,6-dione) [Koolman 1985]; ecdysone + O2 => 3-dehydroecdysone + H2O2 (2,6-dichloroindophenol can act as acceptor; product: i.e. 2beta,14alpha,22,25-tetrahydroxy-5beta-cholest-7-en-3,6-dione) [Koolman 1985]; ecdysone + O2 => 3-dehydroecdysone + H2O2 (i.e. 2beta,3beta,14alpha,22,25-pentahydroxy-5beta-cholest-7-en-6-one; product: i.e. 2beta,14alpha,22,25-tetrahydroxy-5beta-cholest-7-en-3,6-dione) [Koolman 1985]; ecdysone + oxidized 2,6-dichloroindophenol <=> 3-dehydroecdysone + reduced 2,6-dichloroindophenol [Koolman 1985]; ecdysteroids + O2 -> 3-dehydroecdysteroids + H2O2 (structural requirements: alpha,beta-unsaturated keto function at C-6 and several hydroxyl functions including the hydroxyls at C-3 and at C-22) [Koolman 1985]; inokosterone + O2 -> 3-dehydroinokosterone + H2O2 [Koolman 1985, Koolman 1978b]; makisterone + O2 -> 3-dehydromakisterone + H2O2 [Koolman 1985, Koolman 1978b]; ecdysone + O2 -> 3-dehydroecdysone + H2O2 [Koolman 1978a]; 20-hydroxyecdysone + O2 -> 3-dehydro-20-hydroxyecdysone + H2O2 [Koolman 1978b]; ecdysone + O2 => 3-dehydroecdysone + H2O2 [Koolman 1978b]; ecdysteroids + O2 -> 3-dehydroecdysteroids + H2O2 [Koolman 1978b]; ecdysone + O2 -> 3-dehydroecdysone + H2O2 (artificial electron acceptors in vitro in ascending order: ferricyanide, methylene blue, 2,6-dichloroindophenol, 5-methazine methyl sulfate) [Koolman 1975]; ecdysone + O2 -> 3-dehydroecdysone + H2O2 (2,6-dichloroindophenol can act as acceptor) [Koolman 1975]; ecdysone + O2 -> 3-dehydroecdysone + H2O2 (FAD, NAD+, NADP+, and FMN can serve as hydrogen acceptors) [Koolman 1975]; ecdysone + oxidized 2,6-dichloroindophenol <=> 3-dehydroecdysone + reduced 2,6-dichloroindophenol (163% activity compared to O2) [Koolman 1975]
Inhibitors (-) in Calliphora vicina: methanol (31% inhibition at 0.5%) [Koolman 1985]; HgCl2 (above 0.001 mM) [Koolman 1978b]; methanol (31% inhibition at 0.5%, 62% inhibition at 10%, 90% inhibition at 20%) [Koolman 1978b]
KM in Calliphora vicina: 0.007 mM for oxidized 2,6-dichloroindophenol [Koolman 1985, Koolman 1975]; 0.031 mM for 20-hydroxyecdysone [Koolman 1985, Koolman 1978b]; 0.041 mM for ecdysone (optical assay) [Koolman 1985]; 0.098 mM for ecdysone (radio assay) [Koolman 1985]; 0.098 mM for ecdysone [Koolman 1978b]; 0.042 mM for ecdysone [Koolman 1975]
Specific activity in Calliphora vicina: 11.2 µmol/min/mg [Koolman 1985]
Localisation in Calliphora vicina: cytoplasm [Koolman 1985, Koolman 1978a]
Source tissue in Calliphora vicina: pupa [Koolman 1985, Koolman 1978a]; egg [Koolman 1978a]; fat body [Koolman 1978a]; gut [Koolman 1978a]; prepupa [Koolman 1975]
Molecular weight in Calliphora vicina: 240000 Da (gel filtration) [Koolman 1985, Koolman 1975]
pH optimum in Calliphora vicina: 6.5 [Koolman 1985, Koolman 1975]
pH range in Calliphora vicina: 5.3-8.6 (pH 5.3: about 85% of activity maximum, pH 8.6: about 15% of activity maximum) [Koolman 1975]
Temperature optimum in Calliphora vicina: 45 °C [Koolman 1975]
Thermal stability in Calliphora vicina: 35 °C (denaturation begins above 35°C) [Koolman 1978b]
Stability in Calliphora vicina: stable to repeated freezing and thawing [Koolman 1985]; partial loss of activity by lyophilization [Koolman 1978b]; stable to precipitation with ammonium sulfate and redissolvation or dialysis [Koolman 1978b]
Storage in Calliphora vicina: -25°C, more than 3 months [Koolman 1985, Koolman 1978b]; 0°C, several days [Koolman 1985]

Protein in Bombyx mori: EO (H6AGY0) [Sun 2012, Sun 2014]; strain DaZao [Sun 2017]; studied in [Li 2015, Yamamoto 2017]
Natural substrates and products in Bombyx mori: ecdysone + O2 -> 3-dehydroecdysone + H2O2 (inactivation of ecdysone) [Sun 2012]; ecdysone + O2 -> 3-dehydroecdysone + H2O2 [Sun 2017, Sun 2014, Li 2015]
Substrates and products in Bombyx mori: ecdysone + O2 -> 3-dehydroecdysone + H2O2 [Sun 2012]
Function in Bombyx mori: metabolism (ecdysone is inactivated to 3-dehydroecdysone under ecdysone oxidase, followed by NAD(P)H-dependent irreversible reduction to 3-epiecdysteroid under 3-dehydroecdysone 3alpha-reductase. On the other hand, 3-dehydroecdysone undergoes reversible reduction to ecdysone by 3-dehydroecdysone 3beta-reductase in the hemolymph) [Sun 2012]; malfunction (enzyme deletion extends the duration of the final instar larval stage) [Li 2015]; physiological function (middle silk gland-specific enzyme overexpression inhibits autophagy in the silk gland) [Li 2015]
Expression in Bombyx mori: up-regulated (the expression of the enzyme gene is elevated at 0.5 h after treatment with ecdysone, and reaches a peak at 1 h after treatment, and then decreases to normal level at next time points) [Sun 2017]
Source tissue in Bombyx mori: midgut (also in midgut goblet cell cavities) [Sun 2012]; larva [Sun 2017, Yamamoto 2017]; fat body [Li 2015, Yamamoto 2017]; middle silk gland [Li 2015]; midgut (the enzyme is predominantly expressed in the midgut during the early pupal stage) [Li 2015]; testis [Li 2015]; hemocyte [Yamamoto 2017]; no detectable expression is found in the midgut or silk gland [Yamamoto 2017]; ovary [Yamamoto 2017]; testis (expression level in testis is about five-fold higher than that in hemocyte) [Yamamoto 2017]
Subunits in Bombyx mori: x * 72000, SDS-PAGE [Sun 2012]; x * 66338, calculated from sequence [Yamamoto 2017]
Molecular weight in Bombyx mori: 72000 Da (x * 72000, SDS-PAGE) [Sun 2012]
pI in Bombyx mori: 5.5 (calculated from sequence) [Yamamoto 2017]
Cloning in Bombyx mori: DNA and amino acid sequence determination and analysis, expression of His-tagged enzyme in Escherichia coli strain BL21 (DE3) [Sun 2012]
Purification in Bombyx mori: recombinant His-tagged enzyme from Escherichia coli strain BL21 (DE3) by nickel affinity chromatography [Sun 2012]
Names used in Bombyx mori: EO2 [Yamamoto 2017]

Protein in Manduca sexta: tobacco hornworm [Weinrich 1989, Weirich 1993]
Natural substrates and products in Manduca sexta: 20-hydroxyecdysone + O2 -> 3-dehydro-20-hydroxyecdysone + H2O2 (first step in reaction sequence for the conversion of ecdysone and 20-hydroxyecdysone to their 3(alpha)-epimers) [Weinrich 1989]; ecdysone + O2 -> 3-dehydroecdysone + H2O2 (first step in reaction sequence for the conversion of ecdysone and 20-hydroxyecdysone to their 3(alpha)-epimers) [Weinrich 1989]
Substrates and products in Manduca sexta: 20-hydroxyecdysone + O2 -> 3-dehydro-20-hydroxyecdysone + H2O2 [Weinrich 1989]; ecdysone + O2 -> 3-dehydroecdysone + H2O2 [Weinrich 1989]
Inhibitors (-) in Manduca sexta: methanol [Weinrich 1989]
KM in Manduca sexta: 0.013 mM for ecdysone [Weinrich 1989]
Specific activity in Manduca sexta: specific activities in different larval, pupal and adult stages [Weirich 1993]; 0.0019 µmol/min/mg (hemolymph) [Weirich 1993]; 0.0028 µmol/min/mg (fat body) [Weirich 1993]; 0.0335 µmol/min/mg (midgut) [Weirich 1993]
Localisation in Manduca sexta: cytoplasm [Weinrich 1989]
Source tissue in Manduca sexta: larva [Weinrich 1989, Weirich 1993]; midgut [Weinrich 1989, Weirich 1993]; fat body [Weirich 1993]; hemolymph [Weirich 1993]; pupa [Weirich 1993]
Storage in Manduca sexta: -85°C, stable for several months [Weirich 1993]
Purification in Manduca sexta: partial [Weinrich 1989]

Protein in Drosophila melanogaster: studied in [Koolman 1985, Takeuchi 2005]; diptera [Koolman 1978a]; Eo (Q9VY01) [Ojha 2020]
Natural substrates and products in Drosophila melanogaster: ecdysone + O2 -> 3-dehydroecdysone + H2O2 [Takeuchi 2005]
Substrates and products in Drosophila melanogaster: ecdysone + O2 => 3-dehydroecdysone + H2O2 (i.e. 2beta,3beta,14alpha,22,25-pentahydroxy-5beta-cholest-7-en-6-one; product: i.e. 2beta,14alpha,22,25-tetrahydroxy-5beta-cholest-7-en-3,6-dione) [Koolman 1985]; ecdysone + O2 -> 3-dehydroecdysone + H2O2 [Koolman 1978a]
Cofactors in Drosophila melanogaster: NAD(P)H [Takeuchi 2005]
Expression in Drosophila melanogaster: up-regulated (in presence of ecdysone, there is significant upregulation of ecdysone oxidase in malpighian tubules in comparison to salivary gland) [Ojha 2020]
Localisation in Drosophila melanogaster: cytoplasm [Koolman 1985, Koolman 1978a]
Source tissue in Drosophila melanogaster: pupa [Koolman 1985, Koolman 1978a]; larva [Takeuchi 2005]; malpighian tubule (during metamorphosis, expression is significantly high in malpighian tubules in comparison to salivary glands) [Ojha 2020]; salivary gland (during metamorphosis, expression is significantly high in malpighian tubules in comparison to salivary glands) [Ojha 2020]
pH optimum in Drosophila melanogaster: 6.6 (activity assay) [Takeuchi 2005]
Temperature optimum in Drosophila melanogaster: 37 °C (activity assay) [Takeuchi 2005]
Cloning in Drosophila melanogaster: into the pSI expression vector for transfection of COS-7 cells, and into the pGEM-T vector, used as templates to construct standard curves [Takeuchi 2005]
Names used in Drosophila melanogaster: DmEO [Takeuchi 2005]; ecdysone oxidase [Takeuchi 2005]; EO [Takeuchi 2005]

Protein in Spodoptera littoralis: sixth instar [Milner 1985]; studied in [Chen 1999]; Q95NZ0 [Takeuchi 2001]; cotton leafworm [Webb 1996]
Substrates and products in Spodoptera littoralis: ecdysone + O2 -> 3-dehydroecdysone + H2O2 [Milner 1985, Takeuchi 2001, Webb 1996]
KM in Spodoptera littoralis: 0.0058 mM for ecdysone [Takeuchi 2001]
Specific activity in Spodoptera littoralis: 0.321 µmol/min/mg [Chen 1999]
Source tissue in Spodoptera littoralis: larva [Milner 1985]; midgut [Milner 1985, Takeuchi 2001, Webb 1996]
Subunits in Spodoptera littoralis: trimer (3 * 64000, gel filtration) [Chen 1999]
Molecular weight in Spodoptera littoralis: 64000 Da (SDS-PAGE) [Chen 1999]; 190000 Da (gel filtration) [Chen 1999]; 65000 Da (SDS-PAGE) [Takeuchi 2001]
Thermal stability in Spodoptera littoralis: 100 °C (no activity detected after boiling) [Milner 1985]

Protein in Pieris brassicae: lepidoptera [Blais 1984]
Substrates and products in Pieris brassicae: ecdysone + O2 -> 3-dehydroecdysone + H2O2 [Blais 1984]; ecdysteroids + O2 -> 3-dehydroecdysteroids + H2O2 [Blais 1984]
Source tissue in Pieris brassicae: fat body [Blais 1984]; gut [Blais 1984]; integument [Blais 1984]; wing [Blais 1984]

Protein in Daphnis nerii: lepidoptera [Koolman 1978a]
Substrates and products in Daphnis nerii: ecdysone + O2 -> 3-dehydroecdysone + H2O2 [Koolman 1978a]
Localisation in Daphnis nerii: cytoplasm [Koolman 1978a]
Source tissue in Daphnis nerii: pupa [Koolman 1978a]

Protein in Periplaneta americana: dictyoptera [Koolman 1978a]
Substrates and products in Periplaneta americana: ecdysone + O2 -> 3-dehydroecdysone + H2O2 [Koolman 1978a]
Localisation in Periplaneta americana: cytoplasm [Koolman 1978a]
Source tissue in Periplaneta americana: pupa [Koolman 1978a]

Protein in Aeshna cyanea / Choristoneura fumiferana / Drosophila hydei / Gryllus bimaculatus / Locusta migratoria / Tenebrio molitor: studied in [Koolman 1985]
Substrates and products in Aeshna cyanea / Choristoneura fumiferana / Drosophila hydei / Gryllus bimaculatus / Locusta migratoria / Tenebrio molitor: ecdysone + O2 => 3-dehydroecdysone + H2O2 (i.e. 2beta,3beta,14alpha,22,25-pentahydroxy-5beta-cholest-7-en-6-one; product: i.e. 2beta,14alpha,22,25-tetrahydroxy-5beta-cholest-7-en-3,6-dione) [Koolman 1985]

References:
[Weinrich 1989] Weinrich, G.F.; Thompson, M.J.; Svoboda, J.A. Ecdysone oxidase and 3-oxoecdysteroid reductases in Manduca sexta midgut: kinetic parameters (1989), Arch. Insect Biochem. Physiol., 12, 201-218.
[Milner 1985] Milner, N.P.; Rees, H.H. Involvement of 3-dehydroecdysone in the 3-epimerization of ecdysone (1985), Biochem. J., 231, 369-374.
[Koolman 1985] Koolman, J. Ecdysone oxidase (1985), Methods Enzymol., 111, 419-429.
[Blais 1984] Blais, C.; Lafont, R. Ecdysteroid metabolism by soluble enzymes from an insect. Metabolic relationships between 3beta-hydroxy-, 3alpha-hydroxy- and 3-oxoecdysteroids (1984), Hoppe-Seyler's Z. Physiol. Chem., 365, 809-817.
[Koolman 1978a] Koolman, J. Ecdysone oxidase in insects (1978), Hoppe-Seyler's Z. Physiol. Chem., 359, 1315-1321.
[Koolman 1978b] Koolman, J.; Karlson, P. Ecdysone oxidase: reaction and specificity (1978), Eur. J. Biochem., 89, 453-460.
[Koolman 1975] Koolman, J.; Karlson, P. Ecdysone Oxidase, an enzyme from the blowfly Calliphora erythrocephala (Meigen) (1975), Hoppe-Seyler's Z. Physiol. Chem., 356, 1131-1138.
[Chen 1999] Chen, J.H.; Powls, R.; Rees, H.H.; Wilkinson, M.C. Purification of ecdysone oxidase and 3-dehydroecdysone 3-alpha-reductase from the cotton leafworm, Spodoptera littoralis (1999), Insect Biochem. Mol. Biol., 29, 899-908.
[Takeuchi 2001] Takeuchi, H.; Chen, J.H.; O'Reilly, D.R.; Turner, P.C.; Rees, H.H. Regulation of ecdysteroid signaling: cloning and characterization of ecdysone oxidase. A novel steroid oxidase from the cotton leafworm, Spodoptera littoralis (2001), J. Biol. Chem., 276, 26819-26828.
[Weirich 1993] Weirich, G.F.; Feldlaufer, M.F.; Svoboda, J.A. Ecdysone oxidase and 3-oxoecdysteroid reductases in Manduca sexta: developmental changes and tissue distribution (1993), Arch. Insect Biochem. Physiol., 23, 199-211.
[Webb 1996] Webb, T.J.; Powls, R.; Rees, H.H. Characterization, fractionation and kinetic properties of the enzymes of ecdysteroid 3-epimerization and phosphorylation isolated from the midgut cytosol of the cotton leafworm, Spodoptera littoralis (1996), Insect Biochem. Mol. Biol., 26, 809-816.
[Takeuchi 2005] Takeuchi, H.; Rigden, D.J.; Ebrahimi, B.; Turner, P.C.; Rees, H.H. Regulation of ecdysteroid signalling during Drosophila development: identification, characterization and modelling of ecdysone oxidase, an enzyme involved in control of ligand concentration (2005), Biochem. J., 389, 637-645.
[Sun 2012] Sun, W.; Shen, Y.H.; Qi, D.W.; Xiang, Z.H.; Zhang, Z. Molecular cloning and characterization of ecdysone oxidase and 3-dehydroecdysone-3beta-reductase involved in the ecdysone inactivation pathway of silkworm, Bombyx mori (2012), Int. J. Biol. Sci., 8, 125-138.
[Sun 2017] Sun, W.; Wang, C.F.; Zhang, Z. Transcription factor E74A affects the ecdysone titer by regulating the expression of the EO gene in the silkworm, Bomby mori (2017), Biochim. Biophys. Acta, 1861, 551-558.
[Sun 2014] Sun, W.; Shen, Y.H.; Han, M.J.; Cao, Y.F.; Zhang, Z. An adaptive transposable element insertion in the regulatory region of the EO gene in the domesticated silkworm, Bombyx mori (2014), Mol. Biol. Evol., 31, 3302-3313.
[Li 2015] Li, Z.; You, L.; Zeng, B.; Ling, L.; Xu, J.; Chen, X.; Zhang, Z.; Palli, S.R.; Huang, Y.; Tan, A. Ectopic expression of ecdysone oxidase impairs tissue degeneration in Bombyx mori (2015), Proc. Biol. Sci., 282, 20150513.
[Ojha 2020] Ojha, S.; Tapadia, M. Transcriptome profiling identifies multistep regulation through E93, Forkhead and Ecdysone oxidase in survival of malpighian tubules during metamorphosis in Drosophila (2020), Int. J. Dev. Biol., 64, 321-331 .
[Yamamoto 2017] Yamamoto, K.; Nagaoka, S. Identification and localization of a novel ecdysone oxidase in the silkworm, Bombyx mori (2017), J. Insect Biotechnol. Sericol., 86, 49-53 .